MNXR185425: reaction in the MetaNetX namespace

Reaction: (25S)-3-oxocholest-4-en-26-ol + 2 H(+) + 2 Reduced-ferredoxins + O2 = 2 Oxidized-ferredoxins + (25S)-3-oxocholest-4-en-26-al + 2 H2O
Mass and charge balanced.
Compounds:
- (25S)-3-oxocholest-4-en-26-ol (MNXM145957; chebi:83860), C27H44O2, charge 0, SMILES C[C@H](CO)CCC[C@@H](C)[C@H]1CC[C@H]2[C@@H]3CCC4=CC(=O)CC[C@]4(C)[C@H]3CC[C@]12C
- H(+) (MNXM1; mnx:PROTON), H, charge 1, SMILES [H+]
- Reduced-ferredoxins (MNXM681091; seedM:cpd28082), Fe2S2*8, charge 5, SMILES [*][*][Fe+2]1([*][*])S[Fe+3]([*][*])([*][*])S1
- O2 (MNXM735438; chebi:15379), O2, charge 0, SMILES O=O
- Oxidized-ferredoxins (MNXM588581; seedM:cpd27757), Fe2S2*8, charge 6, SMILES [*][*][Fe+3]1([*][*])S[Fe+3]([*][*])([*][*])S1
- (25S)-3-oxocholest-4-en-26-al (MNXM725977; chebi:83863), C27H42O2, charge 0, SMILES C[C@H](C=O)CCC[C@@H](C)[C@H]1CC[C@H]2[C@@H]3CCC4=CC(=O)CC[C@]4(C)[C@H]3CC[C@]12C
- H2O (WATER; mnx:WATER), H2O, charge 0, SMILES [H]O[H]

The same reaction in each source database:
- ModelSEED rxn43896: O2 + 2 H+ + 3-oxocholest-4-en-26-ol + 2 Reduced-ferredoxins = 2 H2O + 3-oxocholest-4-en-26-al + 2 Oxidized-ferredoxins
